Category: G2/M phase
Organism: Homo sapiens
Source: UniProt tissue, tissue

Members (3):
1. AURKB, NINL, RACGAP1